Published model iMO1056: Carbohydrates and related molecules
Organism: Pseudomonas aeruginosa PAO1
2 reactions and 2 genes.
The model file names no subsystems; reactions are grouped by the subsystem or pathway that their identifiers have in BiGG, VMH, KEGG or MetaCyc, so a group may be only a fragment of its pathway.

reaction | equation | compartment | EC | gene rule | PMID
formamidase | Formamide + H2O → Formate + Ammonium | cytosol | 3.5.1.49 | amiE | -
glyoxalate carboligase | 2 Glyoxylate + H+ → 2-Hydroxy-3-oxopropanoate + CO2 | cytosol | 4.1.1.47 | gcl | -